A KEGG ortholog group

Pathways:
* Virion - Bacteriophages T4 and T7 (map03259)

Functional classification:
* KEGG Orthology (KO) > Brite Hierarchies > Viral protein families > Viral proteins
* Viral proteins > dsDNA viruses (phages) > Escherichia phage

This ortholog is Straboviridae tail tube protein Gp19.
KEGG ortholog K26774
Symbol: gp19

Cross-references:
* TC: 1.K.1.1.1

References:
* Arisaka F et al. Nucleotide sequence of the tail tube structural gene of bacteriophage T4. J Virol 62:882-6 (1988) PMID:2963141
* Leiman PG et al. Structure and morphogenesis of bacteriophage T4. Cell Mol Life Sci 60:2356-70 (2003) doi:10.1007/s00018-003-3072-1
